Candidate Homo sapiens genes, from OCR of the figure and alias matching: INPP5E

Caption: Synthesis pathways of floral scents in roses. (A) The biosynthesis pathway of terpenoids in roses. (B) Biosynthesis pathway of phenylpropanoids/benzenoids in roses. Solid lines indicate established biochemical reactions, and broken lines indicate possible steps. G3P: glyceraldehyde-3-phosphate; DXS: 1-deoxy-D-xylulose-5-phosphate synthase; DXR: 1-deoxy-D-xylulose-5-phosphate reductoisomerase; IPP: isopentenyl pyrophosphate; DMAPP: dimethylallyl pyrophosphate; GPP: geranyl pyrophosphate; GPPS: GPP synthase; GGPP, geranylgeranyl pyrophosphate; NUDX: nudix hydrolase; LIS: linalool synthase; AAT: alcohol acetyltransferase; CCD: carotenoid cleavage (di-)oxygenase; FPP: farnesyl pyrophosphate; PAL: phenylalanine ammonia lyase; PAAS: phenylacetaldehyde synthase; AADC: aromatic amino acid decarboxylase; AAAT: aromatic amino acid aminotransferase; PPA: phenylpyruvic acid; PAA: phenyl acetaldehyde; PAR: phenyl acetaldehyde reductase; PPDC: phenylpyruvate decarboxylase; 2-PE: 2-phenylethanol; POMT: phloroglucinol O-methyltransferase; OMT: O-methyltransferases; OOMT: orcinol O-methyltransferases; MHT: 3-methoxy-5-hydroxytoluene; DMT: 3,5-dimethoxy toluene; DHA: 3,5-dihydroxy antisole; DMP: 3,5-dimethoxy phenol; TMB: 1,3,5-trimethoxy benzene.
Paper: Genetic and Biochemical Aspects of Floral Scents in Roses. Shaochuan Shi, et al. Int J Mol Sci. 2022 Jul;23(14):8014. PMC9321236, F1a
Pathway figure: Genetic and Biochemical Aspects of Floral Scents in Roses
